Hydrogen Peroxide (part 12 of 23)
Homo sapiens, Comparative Toxicogenomics Database, MeSH D006861

- [Hydrogen Peroxide co-treated with Theophylline] results in decreased expression of ZBTB45 protein (PMID 18951874)
- [Hydrogen Peroxide co-treated with Theophylline] results in decreased expression of ZCCHC10 protein (PMID 18951874)
- [Hydrogen Peroxide co-treated with Theophylline] results in increased expression of ZFAND3 protein (PMID 18951874)
- [Hydrogen Peroxide co-treated with Theophylline] results in decreased expression of ZFPL1 protein (PMID 18951874)
- [Hydrogen Peroxide co-treated with Theophylline] results in decreased expression of ZNF24 protein (PMID 18951874)
- [Hydrogen Peroxide co-treated with Theophylline] results in decreased expression of ZNF26 protein (PMID 18951874)
- [Hydrogen Peroxide co-treated with Theophylline] results in decreased expression of ZNF354A protein (PMID 18951874)
- [Hydrogen Peroxide co-treated with Theophylline] results in increased expression of ZNF510 protein (PMID 18951874)
- [Hydrogen Peroxide co-treated with Theophylline] results in decreased expression of ZNF542P protein (PMID 18951874)
- [Hydrogen Peroxide co-treated with Theophylline] results in decreased expression of ZNF700 protein (PMID 18951874)
- [Hydrogen Peroxide co-treated with Theophylline] results in increased expression of ZXDC protein (PMID 18951874)

Effects on cell and tissue processes:
- Hydrogen Peroxide results in decreased aconitate hydratase activity, in Neurons, Cell Line, Tumor (PMID 31306736)
- kahweol inhibits the reaction [Hydrogen Peroxide results in decreased aconitate hydratase activity], in Neurons, Cell Line, Tumor (PMID 31306736)
- 2-(4-morpholinyl)-8-phenyl-4H-1-benzopyran-4-one inhibits the reaction [anagliptin inhibits the reaction [Hydrogen Peroxide results in decreased activation of protein kinase B activity]], in Human Umbilical Vein Endothelial Cells (PMID 31586451)
- anagliptin inhibits the reaction [Hydrogen Peroxide results in decreased activation of protein kinase B activity], in Human Umbilical Vein Endothelial Cells (PMID 31586451)
- Hydrogen Peroxide results in decreased activation of protein kinase B activity, in Human Umbilical Vein Endothelial Cells (PMID 31586451)
- Hydrogen Peroxide results in decreased activation of protein kinase B activity, in Granulosa Cells, Cell Line, Tumor (PMID 36114797)
- Hydrogen Peroxide results in increased activation of protein kinase B activity, in Pleura, Epithelial Cells, Cell Line (PMID 21454801)
- Hydrogen Peroxide results in increased activation of protein kinase B activity, in Peritoneum, Epithelial Cells, Cell Line (PMID 21454801)
- Hydrogen Peroxide results in increased activation of protein kinase B activity, in Hep G2 Cells (PMID 28213291)
- IGF1 protein promotes the reaction [kurarinone inhibits the reaction [Hydrogen Peroxide results in decreased activation of protein kinase B activity]], in Granulosa Cells, Cell Line, Tumor (PMID 36114797)
- kurarinone inhibits the reaction [Hydrogen Peroxide results in decreased activation of protein kinase B activity], in Granulosa Cells, Cell Line, Tumor (PMID 36114797)
- [N-(oxo-5,6-dihydrophenanthridin-2-yl)-N,N-dimethylacetamide hydrochloride results in increased susceptibility to Hydrogen Peroxide] which results in increased activation of protein kinase B activity, in Human Umbilical Vein Endothelial Cells (PMID 18239155)
- DKK1 protein inhibits the reaction [naringin inhibits the reaction [Hydrogen Peroxide results in decreased alkaline phosphatase activity]], in Adipose Tissue, Mesenchymal Stem Cells (PMID 26482937)
- Hydrogen Peroxide results in decreased alkaline phosphatase activity, in Adipose Tissue, Mesenchymal Stem Cells (PMID 26482937)
- naringin inhibits the reaction [Hydrogen Peroxide results in decreased alkaline phosphatase activity], in Adipose Tissue, Mesenchymal Stem Cells (PMID 26482937)
- Hydrogen Peroxide affects amino acid biosynthetic process, in Myocytes, Cardiac, Cell Line, Transformed (PMID 35227738)
- [Hydrogen Peroxide affects amino acid biosynthetic process] which results in increased abundance of Asparagine, in Myocytes, Cardiac, Cell Line, Transformed (PMID 35227738)
- [Hydrogen Peroxide affects amino acid biosynthetic process] which results in increased abundance of Glutamine, in Myocytes, Cardiac, Cell Line, Transformed (PMID 35227738)
- [Hydrogen Peroxide affects amino acid biosynthetic process] which results in increased abundance of Homoserine, in Myocytes, Cardiac, Cell Line, Transformed (PMID 35227738)
- [Hydrogen Peroxide affects amino acid biosynthetic process] which results in increased abundance of Isoleucine, in Myocytes, Cardiac, Cell Line, Transformed (PMID 35227738)
- [Hydrogen Peroxide affects amino acid biosynthetic process] which results in increased abundance of Methionine, in Myocytes, Cardiac, Cell Line, Transformed (PMID 35227738)
- [Hydrogen Peroxide affects amino acid biosynthetic process] which results in increased abundance of Phenylalanine, in Myocytes, Cardiac, Cell Line, Transformed (PMID 35227738)
- [Hydrogen Peroxide affects amino acid biosynthetic process] which results in increased abundance of S-Adenosylhomocysteine, in Myocytes, Cardiac, Cell Line, Transformed (PMID 35227738)
- [Hydrogen Peroxide affects amino acid biosynthetic process] which results in increased abundance of Threonine, in Myocytes, Cardiac, Cell Line, Transformed (PMID 35227738)
- [Hydrogen Peroxide affects amino acid biosynthetic process] which results in increased abundance of Tryptophan, in Myocytes, Cardiac, Cell Line, Transformed (PMID 35227738)
- Hydrogen Peroxide results in decreased AMP-activated protein kinase activity, in THP-1 Cells (PMID 29499335)
- Hydrogen Peroxide results in decreased anoikis, in Lung, Cell Line, Tumor (PMID 21148404)
- [Hydrogen Peroxide inhibits the reaction [Arsenic Trioxide results in increased apoptotic process]] which results in increased apoptotic chromosome condensation, in Maxilla, Blood, Cell Line, Tumor (PMID 15142122)
- alpha-Tocopherol inhibits the reaction [Hydrogen Peroxide results in increased apoptotic DNA fragmentation], in Nasal Mucosa, Cells, Cultured (PMID 19070971)
- Celecoxib inhibits the reaction [Hydrogen Peroxide results in increased apoptotic DNA fragmentation], in Pharynx, Mucous Membrane, Cells, Cultured (PMID 16827136)
- Dexamethasone inhibits the reaction [Hydrogen Peroxide results in increased apoptotic DNA fragmentation], in Nasal Mucosa, Cells, Cultured (PMID 19070971)
- Hydrogen Peroxide results in increased apoptotic DNA fragmentation, in Nasal Mucosa, Cells, Cultured (PMID 19070971)
- Hydrogen Peroxide results in increased apoptotic DNA fragmentation, in Pharynx, Mucous Membrane, Cells, Cultured (PMID 16827136)
- Hydrogen Peroxide results in increased apoptotic DNA fragmentation, in HL-60 Cells (PMID 21431366)
- Melatonin promotes the reaction [Hydrogen Peroxide results in increased apoptotic DNA fragmentation], in HL-60 Cells (PMID 21431366)
- rofecoxib inhibits the reaction [Hydrogen Peroxide results in increased apoptotic DNA fragmentation], in Pharynx, Mucous Membrane, Cells, Cultured (PMID 16827136)
- Hydrogen Peroxide results in increased apoptotic nuclear changes, in Retinal Pigment Epithelium, Cell Line (PMID 30404999)
- Melatonin inhibits the reaction [Hydrogen Peroxide results in increased apoptotic nuclear changes], in Retinal Pigment Epithelium, Cell Line (PMID 30404999)
- 1,10-phenanthroline inhibits the reaction [Hydrogen Peroxide promotes the reaction [Nitroprusside results in increased apoptotic process]], in Cell Line, Tumor (PMID 20674559)
- 1,3-dimethylthiourea inhibits the reaction [Hydrogen Peroxide results in increased apoptotic process], in Lung, Cell Line, Tumor (PMID 11329530)
- 2-(1,3-benzodioxol-5-yl)-N-(5-methyl-4-(1-(2-methylbenzoyl)-2,3-dihydroindol-5-yl)-1,3-thiazol-2-yl)acetamide affects the reaction [BRD4 protein affects the reaction [Hydrogen Peroxide results in increased apoptotic process]], in Trophoblasts, Cell Line, Transformed (PMID 33094643)
- 3-methyladenine inhibits the reaction [Hydrogen Peroxide results in increased apoptotic process], in Placenta, Cell Line, Transformed (PMID 32043704)
- 4-(N-methyl-N-nitrosamino)-1-(3-pyridyl)-1-butanone inhibits the reaction [Hydrogen Peroxide results in increased apoptotic process], in Bronchi, Epithelial Cells, Cells, Cultured (PMID 12511591)
- 9-phenanthrol inhibits the reaction [Hydrogen Peroxide results in increased apoptotic process], in Human Umbilical Vein Endothelial Cells (PMID 28214884)
- Acetylcysteine inhibits the reaction [[Doxorubicin results in increased apoptotic process] which results in increased abundance of Hydrogen Peroxide], in HeLa Cells (PMID 18840609)
- Acetylcysteine inhibits the reaction [[Hydrogen Peroxide co-treated with FASLG protein] results in increased apoptotic process], in Epithelium, Cell Line, Tumor (PMID 17574045)
- Acetylcysteine inhibits the reaction [Hydrogen Peroxide promotes the reaction [4-hydroxy-2-nonenal results in increased apoptotic process]], in Bone Marrow, Cell Line, Tumor (PMID 12684028)
- Acetylcysteine inhibits the reaction [Hydrogen Peroxide promotes the reaction [Nitroprusside results in increased apoptotic process]], in Cell Line, Tumor (PMID 20674559)
- Acetylcysteine inhibits the reaction [Hydrogen Peroxide results in increased apoptotic process], in Ovary, Cell Line, Tumor (PMID 8853906)
- Acetylcysteine inhibits the reaction [Hydrogen Peroxide results in increased apoptotic process], in Umbilical Cord, Blood, Mesenchymal Stem Cells (PMID 31313457)
- Acetylcysteine promotes the reaction [alpha-Tocopherol inhibits the reaction [Hydrogen Peroxide promotes the reaction [4-hydroxy-2-nonenal results in increased apoptotic process]]], in Bone Marrow, Cell Line, Tumor (PMID 12684028)
- alpha-Tocopherol inhibits the reaction [Hydrogen Peroxide promotes the reaction [4-hydroxy-2-nonenal results in increased apoptotic process]], in Bone Marrow, Cell Line, Tumor (PMID 12684028)
- alpha-Tocopherol inhibits the reaction [Hydrogen Peroxide results in increased apoptotic process], in HaCaT Cells (PMID 36058301)
- Alprostadil inhibits the reaction [Hydrogen Peroxide results in increased apoptotic process], in Bone Marrow, Endothelium, Stem Cells, Cells, Cultured (PMID 17291526)
- Aspirin inhibits the reaction [Hydrogen Peroxide results in increased apoptotic process], in HeLa Cells (PMID 14753751)
- astaxanthine inhibits the reaction [Hydrogen Peroxide results in increased apoptotic process], in Adipose Tissue, Mesenchymal Stem Cells, Cells, Cultured (PMID 33212048)
- BCL2 inhibits the reaction [[Hydrogen Peroxide co-treated with FASLG protein] results in increased apoptotic process], in Epithelium, Cell Line, Tumor (PMID 17574045)
- BECN1 protein affects the reaction [[Hydrogen Peroxide co-treated with [ferric ammonium citrate results in increased abundance of Iron]] results in increased apoptotic process], in Endometrium, Stromal Cells, Cells, Cultured (PMID 34826546)
- BMAL1 protein affects the reaction [[Gallic Acid co-treated with gallocatechol co-treated with epigallocatechin gallate co-treated with epicatechin gallate] inhibits the reaction [Hydrogen Peroxide results in increased apoptotic process]], in Neurons, Cell Line, Tumor (PMID 29061316)
- BRD4 protein affects the reaction [Hydrogen Peroxide results in increased apoptotic process], in Trophoblasts, Cell Line, Transformed (PMID 33094643)
- BRD4 protein promotes the reaction [Hydrogen Peroxide results in increased apoptotic process], in Trophoblasts, Cell Line, Transformed (PMID 33094643)
- CDKN1A protein affects the reaction [Hydrogen Peroxide results in increased apoptotic process], in Hep G2 Cells (PMID 28757460)
- [CDKN1A protein affects the susceptibility to Hydrogen Peroxide] which affects apoptotic process, in Hep G2 Cells (PMID 28757460)
- [CDKN1A protein affects the susceptibility to Hydrogen Peroxide] which affects apoptotic process, in A549 Cells (PMID 29486183)
- [Clozapine co-treated with Hydrogen Peroxide] results in increased apoptotic process, in Neutrophils (PMID 16510162)
- [[Clozapine co-treated with Hydrogen Peroxide] results in increased apoptotic process] which results in increased expression of FASLG, in Neutrophils (PMID 16510162)
- Decitabine affects the reaction [[Hydrogen Peroxide results in increased cellular response to hydrogen peroxide] affects the reaction [Doxorubicin results in increased apoptotic process]], in Kidney, Cell Line, Tumor (PMID 26519223)
- Deferoxamine inhibits the reaction [Hydrogen Peroxide inhibits the reaction [Cisplatin results in increased apoptotic process]], in Cell Line, Tumor (PMID 10891466)
- Deferoxamine inhibits the reaction [Hydrogen Peroxide inhibits the reaction [Doxorubicin results in increased apoptotic process]], in Cell Line, Tumor (PMID 10891466)
- Deferoxamine inhibits the reaction [Hydrogen Peroxide inhibits the reaction [Etoposide results in increased apoptotic process]], in Cell Line, Tumor (PMID 10891466)
- Deferoxamine inhibits the reaction [Hydrogen Peroxide promotes the reaction [Nitroprusside results in increased apoptotic process]], in Cell Line, Tumor (PMID 20674559)
- Deferoxamine inhibits the reaction [Hydrogen Peroxide results in increased apoptotic process], in Lung, Cell Line, Tumor (PMID 11329530)
- dendrobine inhibits the reaction [Hydrogen Peroxide results in increased apoptotic process], in HaCaT Cells (PMID 36058301)
- Dimethyl Sulfoxide inhibits the reaction [Hydrogen Peroxide inhibits the reaction [Etoposide results in increased apoptotic process]], in Cell Line, Tumor (PMID 10891466)
- [Doxorubicin results in increased apoptotic process] which results in increased abundance of Hydrogen Peroxide, in HeLa Cells (PMID 18840609)
- er-xian decoction inhibits the reaction [Hydrogen Peroxide results in increased apoptotic process], in Granulosa Cells, Cell Line, Tumor (PMID 36567042)
- Estradiol inhibits the reaction [Hydrogen Peroxide results in increased apoptotic process], in MCF-7 Cells (PMID 25280774)
- Estradiol inhibits the reaction [Hydrogen Peroxide results in increased apoptotic process], in Granulosa Cells, Cell Line, Tumor (PMID 36567042)
- [Gallic Acid co-treated with gallocatechol co-treated with epigallocatechin gallate co-treated with epicatechin gallate] inhibits the reaction [Hydrogen Peroxide results in increased apoptotic process], in Neurons, Cell Line, Tumor (PMID 29061316)
- gingerol inhibits the reaction [Hydrogen Peroxide results in increased apoptotic process], in Human Umbilical Vein Endothelial Cells (PMID 27451028)
- Glutathione inhibits the reaction [Hydrogen Peroxide results in increased apoptotic process], in Cells, Cultured, Respiratory System, Epithelial Cells (PMID 17498692)
- [GYY 4137 results in increased abundance of Hydrogen Sulfide] inhibits the reaction [Hydrogen Peroxide results in increased apoptotic process], in Endothelial Cells, Cell Line (PMID 26422756)
- HGF protein inhibits the reaction [Hydrogen Peroxide results in increased apoptotic process], in Umbilical Cord, Blood, Mesenchymal Stem Cells (PMID 31313457)
- HIF1A protein affects the reaction [Hydrogen Peroxide results in increased apoptotic process], in Brain, Cell Line, Tumor (PMID 25108166)
- Hydrogen Peroxide affects the reaction [Calcimycin results in increased apoptotic process], in Bronchi, Epithelial Cells, Cell Line (PMID 26419736)
- [Hydrogen Peroxide co-treated with 3-aminobenzamide] results in increased apoptotic process, in U937 Cells (PMID 10486581)
- [Hydrogen Peroxide co-treated with Deferoxamine] results in increased apoptotic process, in Cell Line, Tumor (PMID 10891466)
- [Hydrogen Peroxide co-treated with Dimethyl Sulfoxide] results in increased apoptotic process, in Cell Line, Tumor (PMID 10891466)
- [Hydrogen Peroxide co-treated with FASLG protein] results in increased apoptotic process, in Epithelium, Cell Line, Tumor (PMID 17574045)
- [Hydrogen Peroxide co-treated with [ferric ammonium citrate results in increased abundance of Iron]] results in increased apoptotic process, in Endometrium, Stromal Cells, Cells, Cultured (PMID 34826546)
- [Hydrogen Peroxide co-treated with sodium cyanate] results in increased apoptotic process, in Leukocytes (PMID 28400100)
- [Hydrogen Peroxide co-treated with tempol] results in increased apoptotic process, in Cell Line, Tumor (PMID 10891466)
- Hydrogen Peroxide inhibits the reaction [Arsenic Trioxide results in increased apoptotic process], in Maxilla, Blood, Cell Line, Tumor (PMID 15142122)
- Hydrogen Peroxide inhibits the reaction [Cisplatin results in increased apoptotic process], in Cell Line, Tumor (PMID 10891466)
- Hydrogen Peroxide inhibits the reaction [Cytarabine results in increased apoptotic process], in Cell Line, Tumor (PMID 10891466)
- Hydrogen Peroxide inhibits the reaction [Doxorubicin results in increased apoptotic process], in Cell Line, Tumor (PMID 10891466)
- Hydrogen Peroxide inhibits the reaction [Etoposide results in increased apoptotic process], in Cell Line, Tumor (PMID 10891466)
- Hydrogen Peroxide promotes the reaction [4-hydroxy-2-nonenal results in increased apoptotic process], in Bone Marrow, Cell Line, Tumor (PMID 12684028)
- Hydrogen Peroxide promotes the reaction [formosanin C results in increased apoptotic process], in Lung, Cell Line, Tumor (PMID 27180204)
- Hydrogen Peroxide promotes the reaction [Nitroprusside results in increased apoptotic process], in Cell Line, Tumor (PMID 20674559)
- Hydrogen Peroxide promotes the reaction [Rotenone results in increased apoptotic process], in Neurons (PMID 12177198)
- Hydrogen Peroxide results in increased apoptotic process, in Leukocytes, Mononuclear (PMID 12200813)
- Hydrogen Peroxide results in increased apoptotic process, in Bone Marrow, Cell Line, Tumor (PMID 12684028)
- Hydrogen Peroxide results in increased apoptotic process, in Bone Marrow, Endothelium, Stem Cells, Cells, Cultured (PMID 17291526)
- Hydrogen Peroxide results in increased apoptotic process, in Cell Line, Tumor, Colon (PMID 15528046)
- Hydrogen Peroxide results in increased apoptotic process, in Cells, Cultured, Respiratory System, Epithelial Cells (PMID 17498692)
- Hydrogen Peroxide results in increased apoptotic process, in Sympathetic Nervous System, Cell Line, Tumor (PMID 19780897)
- Hydrogen Peroxide results in increased apoptotic process, in Bronchi, Epithelial Cells, Cells, Cultured (PMID 12511591)
- Hydrogen Peroxide results in increased apoptotic process, in HeLa Cells (PMID 14753751)
- Hydrogen Peroxide results in increased apoptotic process, in U937 Cells (PMID 10880836, 17645693)
- Hydrogen Peroxide results in increased apoptotic process, in Mammary Glands, Human, Cell Line, Tumor (PMID 16213648)
- Hydrogen Peroxide results in increased apoptotic process, in Neurons, Cell Line, Tumor (PMID 20594614, 29061316, 31173752)
- Hydrogen Peroxide results in increased apoptotic process, in Neurons, Tumor Cells, Cultured (PMID 12642403)
- Hydrogen Peroxide results in increased apoptotic process, in Ovary, Cell Line, Tumor (PMID 8853906)
- Hydrogen Peroxide results in increased apoptotic process, in Nervous System, Cell Line, Tumor (PMID 15081873)
- Hydrogen Peroxide results in increased apoptotic process, in HL-60 Cells (PMID 21431366)
- Hydrogen Peroxide results in increased apoptotic process, in HCT116 Cells (PMID 24067374)
- Hydrogen Peroxide results in increased apoptotic process, in Human Umbilical Vein Endothelial Cells (PMID 23329528, 27451028, 28214884)
- Hydrogen Peroxide results in increased apoptotic process, in MCF-7 Cells (PMID 25280774, 36807289, 37009741)
- Hydrogen Peroxide results in increased apoptotic process, in Breast, Cell Line, Tumor (PMID 25280774, 36807289)
- Hydrogen Peroxide results in increased apoptotic process, in Stomach, Cell Line, Tumor (PMID 25972194)
- Hydrogen Peroxide results in increased apoptotic process, in Periodontal Ligament, Cells (PMID 19961753)
- Hydrogen Peroxide results in increased apoptotic process, in Lung, Cell Line, Tumor (PMID 11329530)
- Hydrogen Peroxide results in increased apoptotic process, in Lung, Cell Line, Transformed (PMID 11329530)
- Hydrogen Peroxide results in increased apoptotic process, in Retinal Pigment Epithelium, Cell Line, Transformed (PMID 20361964)
- Hydrogen Peroxide results in increased apoptotic process, in Brain, Cell Line, Tumor (PMID 25108166)
- Hydrogen Peroxide results in increased apoptotic process, in Leukocytes (PMID 28400100)
- Hydrogen Peroxide results in increased apoptotic process, in Liver, Cell Line (PMID 35202708)
- Hydrogen Peroxide results in increased apoptotic process, in Hep G2 Cells (PMID 28757460, 30316844, 36880193)
- Hydrogen Peroxide results in increased apoptotic process, in Liver, Cell Line, Transformed (PMID 30265530)
- Hydrogen Peroxide results in increased apoptotic process, in Skin, Cell Line, Tumor (PMID 30935903)
- Hydrogen Peroxide results in increased apoptotic process, in Umbilical Cord, Blood, Mesenchymal Stem Cells (PMID 31313457)
- Hydrogen Peroxide results in increased apoptotic process, in Placenta, Cell Line, Transformed (PMID 32043704)
- Hydrogen Peroxide results in increased apoptotic process, in Endothelial Cells, Cell Line (PMID 26422756)
- Hydrogen Peroxide results in increased apoptotic process, in Adipose Tissue, Mesenchymal Stem Cells, Cells, Cultured (PMID 33212048)
- Hydrogen Peroxide results in increased apoptotic process, in Retinal Ganglion Cells, Cell Line, Transformed (PMID 32980322)
- Hydrogen Peroxide results in increased apoptotic process, in Bone Marrow, Mesenchymal Stem Cells (PMID 33491125)
- Hydrogen Peroxide results in increased apoptotic process, in Trabecular Meshwork, Cells, Cultured (PMID 33522089)
- Hydrogen Peroxide results in increased apoptotic process, in HaCaT Cells (PMID 36058301)
- Hydrogen Peroxide results in increased apoptotic process, in Stomach, Epithelial Cells, Cell Line (PMID 37121742)
- Hydrogen Peroxide results in increased apoptotic process, in Granulosa Cells, Cell Line, Tumor (PMID 36567042)
- Hydrogen Peroxide results in increased apoptotic process, in Trophoblasts, Cell Line, Transformed (PMID 33094643)
- [Hydrogen Peroxide results in increased cellular response to hydrogen peroxide] affects the reaction [Doxorubicin results in increased apoptotic process], in Kidney, Cell Line, Tumor (PMID 26519223)
- (+)-JQ1 compound inhibits the reaction [Hydrogen Peroxide results in increased apoptotic process], in Trophoblasts, Cell Line, Transformed (PMID 33094643)
- KEAP1 protein affects the reaction [BRD4 protein affects the reaction [Hydrogen Peroxide results in increased apoptotic process]], in Trophoblasts, Cell Line, Transformed (PMID 33094643)
- KISS1 protein affects the reaction [Hydrogen Peroxide results in increased apoptotic process], in Placenta, Cell Line, Transformed (PMID 32043704)
- Liraglutide inhibits the reaction [Hydrogen Peroxide results in increased apoptotic process], in Neurons, Cell Line, Tumor (PMID 31173752)
- Melatonin inhibits the reaction [Hydrogen Peroxide results in increased apoptotic process], in U937 Cells (PMID 17645693)
- Melatonin promotes the reaction [Hydrogen Peroxide results in increased apoptotic process], in HL-60 Cells (PMID 21431366)
- MIRLET7G mRNA promotes the reaction [Hydrogen Peroxide results in increased apoptotic process], in Stomach, Cell Line, Tumor (PMID 25972194)
- Nicotine inhibits the reaction [Hydrogen Peroxide results in increased apoptotic process], in Bronchi, Epithelial Cells, Cells, Cultured (PMID 12511591)
- Nicotine inhibits the reaction [Hydrogen Peroxide results in increased apoptotic process], in U937 Cells (PMID 10880836)
- nitroxoline inhibits the reaction [Hydrogen Peroxide results in increased apoptotic process], in Neurons, Cell Line, Tumor (PMID 31638783)
- Pergolide inhibits the reaction [Hydrogen Peroxide results in increased apoptotic process], in Nervous System, Cell Line, Tumor (PMID 15081873)
- Phosphocreatine inhibits the reaction [Hydrogen Peroxide results in increased apoptotic process], in Human Umbilical Vein Endothelial Cells (PMID 37648050)
- Phytic Acid inhibits the reaction [Hydrogen Peroxide results in increased apoptotic process], in Lung, Cell Line, Tumor (PMID 11329530)
- Polyphenols inhibits the reaction [Hydrogen Peroxide results in increased apoptotic process], in Hep G2 Cells (PMID 30316844)
- PRDX6 protein inhibits the reaction [Hydrogen Peroxide results in increased apoptotic process], in Hippocampus, Cell Line, Transformed (PMID 26447207)
- Quercetin inhibits the reaction [Hydrogen Peroxide results in increased apoptotic process], in Retinal Pigment Epithelium, Cell Line, Transformed (PMID 20361964)
- Quercetin inhibits the reaction [Hydrogen Peroxide results in increased apoptotic process], in Brain, Cell Line, Tumor (PMID 25108166)
- Resveratrol inhibits the reaction [Hydrogen Peroxide results in increased apoptotic process], in Human Umbilical Vein Endothelial Cells (PMID 23329528)
- Resveratrol inhibits the reaction [Hydrogen Peroxide results in increased apoptotic process], in Periodontal Ligament, Cells (PMID 19961753)
- Salicylic Acid inhibits the reaction [Hydrogen Peroxide results in increased apoptotic process], in Lung, Cell Line, Tumor (PMID 11329530)
- SIRT3 protein affects the reaction [[GYY 4137 results in increased abundance of Hydrogen Sulfide] inhibits the reaction [Hydrogen Peroxide results in increased apoptotic process]], in Endothelial Cells, Cell Line (PMID 26422756)
- SMPD1 protein affects the reaction [Hydrogen Peroxide results in increased apoptotic process], in Cells, Cultured, Respiratory System, Epithelial Cells (PMID 17498692)
- SMPD3 protein affects the reaction [Hydrogen Peroxide results in increased apoptotic process], in Cells, Cultured, Respiratory System, Epithelial Cells (PMID 17498692)
- SN50 peptide inhibits the reaction [Hydrogen Peroxide results in increased apoptotic process], in Nervous System, Cell Line, Tumor (PMID 15081873)
- SNAI2 protein affects the reaction [Hydrogen Peroxide results in increased apoptotic process], in Trabecular Meshwork, Cells, Cultured (PMID 33522089)
- SNAI2 protein inhibits the reaction [SNHG3 mRNA affects the reaction [Hydrogen Peroxide results in increased apoptotic process]], in Trabecular Meshwork, Cells, Cultured (PMID 33522089)
- SNHG3 mRNA affects the reaction [Hydrogen Peroxide results in increased apoptotic process], in Trabecular Meshwork, Cells, Cultured (PMID 33522089)
- Sodium Benzoate inhibits the reaction [Hydrogen Peroxide results in increased apoptotic process], in Lung, Cell Line, Tumor (PMID 11329530)
- sulforaphane inhibits the reaction [Hydrogen Peroxide results in increased apoptotic process], in Sympathetic Nervous System, Cell Line, Tumor (PMID 19780897)
- swietenine inhibits the reaction [Hydrogen Peroxide results in increased apoptotic process], in Hep G2 Cells (PMID 36880193)
- Tacrolimus inhibits the reaction [Hydrogen Peroxide results in increased apoptotic process], in Neurons, Cell Line, Tumor (PMID 12642403)
- tempol inhibits the reaction [Hydrogen Peroxide inhibits the reaction [Cisplatin results in increased apoptotic process]], in Cell Line, Tumor (PMID 10891466)
- tempol inhibits the reaction [Hydrogen Peroxide inhibits the reaction [Dimethyl Sulfoxide results in increased apoptotic process]], in Cell Line, Tumor (PMID 10891466)
- tempol inhibits the reaction [Hydrogen Peroxide inhibits the reaction [Etoposide results in increased apoptotic process]], in Cell Line, Tumor (PMID 10891466)
- Tetrachlorodibenzodioxin inhibits the reaction [Hydrogen Peroxide results in increased apoptotic process], in Mammary Glands, Human, Cell Line, Tumor (PMID 16213648)
- [TGFB1 protein affects the susceptibility to Hydrogen Peroxide] which affects apoptotic process, in Retinal Ganglion Cells, Cell Line, Transformed (PMID 32980322)
- TGFB1 protein inhibits the reaction [Hydrogen Peroxide results in increased apoptotic process], in Retinal Ganglion Cells, Cell Line, Transformed (PMID 32980322)
- [TGFB2 protein affects the susceptibility to Hydrogen Peroxide] which affects apoptotic process, in Retinal Ganglion Cells, Cell Line, Transformed (PMID 32980322)
- Thioctic Acid inhibits the reaction [Hydrogen Peroxide results in increased apoptotic process], in Hep G2 Cells (PMID 36880193)
- TPT1 mutant form promotes the reaction [Hydrogen Peroxide results in increased apoptotic process], in HCT116 Cells (PMID 24067374)
- Vitamin E inhibits the reaction [Hydrogen Peroxide results in increased apoptotic process], in Leukocytes, Mononuclear (PMID 12200813)
- Vitamin E inhibits the reaction [Hydrogen Peroxide results in increased apoptotic process], in Nervous System, Cell Line, Tumor (PMID 15081873)
- Wortmannin inhibits the reaction [Liraglutide inhibits the reaction [Hydrogen Peroxide results in increased apoptotic process]], in Neurons, Cell Line, Tumor (PMID 31173752)
